# TANK-binding kinase 1
KEGG ortholog K05410
Symbol: TBK1
EC: 2.7.11.10

[Pathways]
  Ras signaling pathway (map04014)
  Mitophagy - animal (map04137)
  Autophagy - animal (map04140)
  Toll-like receptor signaling pathway (map04620)
  NOD-like receptor signaling pathway (map04621)
  RIG-I-like receptor signaling pathway (map04622)
  Cytosolic DNA-sensing pathway (map04623)
  IL-17 signaling pathway (map04657)
  Alcoholic liver disease (map04936)
  Amyotrophic lateral sclerosis (map05014)
  Pathways of neurodegeneration - multiple diseases (map05022)
  Shigellosis (map05131)
  Yersinia infection (map05135)
  Hepatitis C (map05160)
  Hepatitis B (map05161)
  Measles (map05162)
  Human cytomegalovirus infection (map05163)
  Influenza A (map05164)
  Human papillomavirus infection (map05165)
  Kaposi sarcoma-associated herpesvirus infection (map05167)
  Herpes simplex virus 1 infection (map05168)
  Epstein-Barr virus infection (map05169)
  Human immunodeficiency virus 1 infection (map05170)
  Coronavirus disease - COVID-19 (map05171)
  Lipid and atherosclerosis (map05417)

[Diseases]
  Frontotemporal dementia and amyotrophic lateral sclerosis (H02342)
  Infection-induced acute encephalopathy (H02536)
  Autoinflammation with arthritis and vasculitis (H02829)

[Functional classification]
  KEGG Orthology (KO) > Brite Hierarchies > Protein families: metabolism > Protein kinases
  KEGG Orthology (KO) > Brite Hierarchies > Protein families: genetic information processing > Membrane trafficking
  Enzymes > 2. Transferases > 2.7  Transferring phosphorus-containing groups > 2.7.11  Protein-serine/threonine kinases > 2.7.11.10  IkappaB kinase
  Protein kinases > Serine/threonine kinases: Other > IKK family [OT]
  Membrane trafficking > Autophagy > Xenophagy > Other xenophagy associated proteins

[Genes in model organisms]
  Homo sapiens (human): TBK1
  Mus musculus (house mouse): Tbk1
  Drosophila melanogaster (fruit fly): IKKepsilon
  Rattus norvegicus (rat): Tbk1
  Danio rerio (zebrafish): tbk1

[References]
  Pomerantz JL and Baltimore D. NF-kappaB activation by a signaling complex containing TRAF2, TANK and TBK1, a novel IKK-related kinase. EMBO J 18:6694-704 (1999) doi:10.1093/emboj/18.23.6694
  Kishore N et al. IKK-i and TBK-1 are enzymatically distinct from the homologous enzyme IKK-2: comparative analysis of recombinant human IKK-i, TBK-1, and IKK-2. J Biol Chem 277:13840-7 (2002) doi:10.1074/jbc.M110474200
